MNXR163356: Sterol Esterase

Reaction: H(+) (MNXM1) + octadecanoate (MNXM236) + cholesterol (MNXM726122) = cholesteryl octadecanoate (MNXM736463) + H2O (WATER)
Mass and charge balanced.
Compounds:
- H(+) (MNXM1; mnx:PROTON), H, charge 1, SMILES [H+]
- octadecanoate (MNXM236; chebi:25629), C18H35O2, charge -1, SMILES CCCCCCCCCCCCCCCCCC(=O)[O-]
- cholesterol (MNXM726122; chebi:16113), C27H46O, charge 0, SMILES CC(C)CCC[C@@H](C)[C@H]1CC[C@H]2[C@@H]3CC=C4C[C@@H](O)CC[C@]4(C)[C@H]3CC[C@]12C
- cholesteryl octadecanoate (MNXM736463; chebi:82750), C45H80O2, charge 0, SMILES CCCCCCCCCCCCCCCCCC(=O)O[C@H]1CC[C@@]2(C)C(=CC[C@H]3[C@@H]4CC[C@H]([C@H](C)CCCC(C)C)[C@@]4(C)CC[C@@H]32)C1
- H2O (WATER; mnx:WATER), H2O, charge 0, SMILES [H]O[H]

The same reaction in each source database:
- BiGG r1175 (Sterol Esterase): H+ + Chsterol c + Octadecanoate (n-C18:0) = H2O H2O + Cholest-5-En-3Beta-Yl Octadecanoate
- VMH r1175: Water + cholest-5-en-3beta-yl octadecanoate => h + cholesterol + octadecanoate (n-C18:0)
- VMH r1176: Water + cholest-5-en-3beta-yl octadecanoate => h + cholesterol + octadecanoate (n-C18:0)
